MAPK7
Organism: Homo sapiens
Modification: phosphorylation
Protein name: Mitogen-activated protein kinase 7

Substrates and sites (the sources may list a subunit or partner of the modifying enzyme):
BCL2: Thr69 [HPRD, PhosphoSite, phosphoELM]; Ser70 [HPRD, PhosphoSite, phosphoELM]; Ser87 [HPRD, PhosphoSite, phosphoELM]
CCNB1: Ser126 [HPRD, PhosphoSite, phosphoELM]; Ser128 [HPRD, PhosphoSite, phosphoELM]
CDKN1A: Thr57 [HPRD, PhosphoSite, phosphoELM]; Ser130 [HPRD, PhosphoSite, phosphoELM]
CEBPB: Thr235 [HPRD, PhosphoSite, phosphoELM]
CEBPE: Thr74 [PhosphoSite, phosphoELM]
DLG1: Ser158 [HPRD, PhosphoSite]
ESR1: Ser118 [HPRD, PhosphoSite, phosphoELM]; Thr311 [HPRD, PhosphoSite, phosphoELM]
ETS1: Thr38 [HPRD, KEA, PhosphoNetworks, PhosphoSite, SIGNOR, phosphoELM; PMID 11948414, 12048211, 8761310]; Thr82 [HPRD, PhosphoSite, phosphoELM]
FOS: Ser32 [PhosphoSite, Sparser; PMID 17018293]; Thr232 [HPRD, PhosphoSite, Sparser, phosphoELM; PMID 17018293]; Ser374 [HPRD, PhosphoSite, phosphoELM]
GJA1: Ser255 [HPRD, KEA, PhosphoSite, RLIMS-P, SIGNOR, Sparser, phosphoELM; PMID 12637502, 19664994, 8631994, 9535909, 19701097]; Ser279 [KEA; PMID 12637502, 8631994, 9535909]; Ser282 [HPRD, KEA, PhosphoSite, phosphoELM; PMID 12637502, 8631994, 9535905, 9535909]
GRK2: Ser670 [HPRD, PhosphoSite, phosphoELM]
H3C3: Ser29 [HPRD, phosphoELM]
HSF1: Ser307 [HPRD, PhosphoSite, phosphoELM]
LCK: Ser59 [HPRD, PhosphoSite, phosphoELM]
LIFR: Ser1044 [HPRD, PhosphoSite, phosphoELM]
MAP2K5: Ser129 [KEA, PhosphoSite, REACH, SIGNOR, phosphoELM; PMID 12628002, 32023850]; Ser137 [KEA, PhosphoSite, REACH, RLIMS-P, SIGNOR, phosphoELM; PMID 12628002, 32023850]; Ser142 [HPRD, KEA, PhosphoSite, REACH, SIGNOR, phosphoELM; PMID 12628002, 32023850]; Ser149 [KEA, PhosphoSite, REACH, SIGNOR, phosphoELM; PMID 12628002, 32023850]
MAPK6: Ser189 [HPRD, PhosphoSite, phosphoELM]
MAPK7: Thr28 [PhosphoSite]; Ser421 [PhosphoSite]; Ser433 [PhosphoSite]; Ser496 [PhosphoSite]; Ser567 [SIGNOR; PMID 20667468]; Ser731 [HPRD, PhosphoSite, RLIMS-P, SIGNOR; PMID 20667468, 25861671]; Thr733 [HPRD, PhosphoSite, RLIMS-P, SIGNOR; PMID 20667468, 25689862]; Ser770 [PhosphoSite, RLIMS-P; PMID 25689862, 26701851]; Ser772 [PhosphoSite]; Ser774 [PhosphoSite, RLIMS-P; PMID 27713878]; Ser803 [SIGNOR; PMID 20667468]
MAPKAPK2: Thr25 [HPRD, PhosphoSite, phosphoELM]; Thr222 [HPRD, PhosphoSite, phosphoELM]; Ser272 [HPRD, PhosphoSite, phosphoELM]; Thr334 [HPRD, PhosphoSite, phosphoELM]
MEF2A: Thr304 [HPRD, PhosphoNetworks, PhosphoSite, phosphoELM; PMID 10849446, 9858528]; Thr311 [HPRD, PhosphoNetworks, PhosphoSite, phosphoELM; PMID 10849446, 9858528]; Thr312 [HPRD, KEA, PhosphoSite, SIGNOR, Sparser, dbPTM, phosphoELM; PMID 10849446, 9858528, 27713878, 10330143, 12586839, 17785444]; Thr319 [KEA, PhosphoSite, SIGNOR, Sparser, dbPTM, phosphoELM; PMID 10849446, 9858528, 27713878, 10330143, 12586839]; Ser347 [HPRD, PhosphoNetworks, PhosphoSite, phosphoELM; PMID 10849446]; Ser355 [KEA, PhosphoSite, SIGNOR, Sparser, dbPTM, phosphoELM; PMID 10849446, 27713878]
MEF2C: Ser387 [HPRD, KEA, NCI-PID, PhosphoSite, REACH, RLIMS-P, SIGNOR, Sparser, phosphoELM; PMID 9384584, 9069290, 10878289, 11238956, 12640115, 22661957, 25689862, 32023850]; Ser397 [HPRD, phosphoELM]; Ser419 [PhosphoNetworks, dbPTM; PMID 9069290, 9384584]; Ser429 [PhosphoSite]
MEF2D: Ser180 [HPRD, KEA, PhosphoSite, SIGNOR, dbPTM, phosphoELM; PMID 10849446, 18669648, 18691976, 18767875, 20068231, 16964243]
MYB: Ser653 [HPRD, PhosphoSite, phosphoELM]
MYC: Ser62 [PhosphoSite, Sparser; PMID 33504580]
MYLK: Ser16 [phosphoELM]
NFATC4: Ser168 [dbPTM; PMID 11997522, 18347059]; Ser170 [dbPTM; PMID 11997522, 18347059]
NR3C1: Ser226 [HPRD, PhosphoSite, phosphoELM]
PLA2G4A: Ser505 [HPRD, PhosphoSite, phosphoELM]
PML: Ser403 [HPRD, PhosphoSite, REACH, RLIMS-P, SIGNOR, Sparser, phosphoELM; PMID 23316480, 23730625, 26539288, 28153789]; Thr409 [HPRD, PhosphoSite, REACH, SIGNOR, Sparser, phosphoELM; PMID 23316480, 23730625, 26539288, 28153789]
PPARA: Ser12 [HPRD, PhosphoSite, phosphoELM]; Ser21 [HPRD, PhosphoSite, phosphoELM]
PTK2: Tyr397 [REACH, SIGNOR; PMID 19089993, 33981002]; Ser910 [REACH, RLIMS-P, SIGNOR, Sparser; PMID 17692050, 19605361, 32144580, 33981002]
RCAN1: Ser167 [HPRD, PhosphoSite, phosphoELM]
RPS6KA1: Thr368 [HPRD, PhosphoSite, phosphoELM]; Ser372 [HPRD, PhosphoSite, phosphoELM]
RXRA: Thr82 [HPRD, KEA, PhosphoSite, phosphoELM; PMID 12048211]; Ser260 [HPRD, KEA, PhosphoSite, phosphoELM; PMID 12048211]
SGK1: Ser78 [HPRD, KEA, PhosphoNetworks, PhosphoSite, SIGNOR, dbPTM, phosphoELM; PMID 11254654, 18691976, 19369195]; Ser173 [HPRD, PhosphoSite, phosphoELM]
SNTA1: Ser193 [HPRD, PhosphoSite, phosphoELM]; Ser201 [HPRD, PhosphoSite, phosphoELM]
STMN1: Ser25 [HPRD, PhosphoSite, phosphoELM]; Ser38 [HPRD, PhosphoSite, phosphoELM]
STMN2: Ser62 [HPRD, PhosphoSite, phosphoELM]; Ser73 [HPRD, PhosphoSite, phosphoELM]
TCF3: Thr355 [HPRD, PhosphoSite, phosphoELM]
TP53: Thr55 [HPRD, PhosphoSite, phosphoELM]